Possible Homo sapiens genes, matched automatically to the figure's text: DRD1, DRD2, CRYAB, STAT3, GSK3B

Caption: Mechanisms of immunomodulation and cell apoptosis induced by the dopamine pathway. Under normal conditions, dopamine activates type 1 receptors (DRD1), promoting cell survival. The increased release of dopamine triggered by non-protective mechanical ventilation activates type 2 receptors (DRD2), triggering a cascade of events resulting in apoptosis. Activation of astrocytic DRD2 induces upregulation and nuclear translocation of the αB-crystallin CRYAB/STAT3 pathway, which alleviates neuroinflammatory injury by reducing the generation of pro-inflammatory cytokines. In this context, dopamine agonists and antagonists can play a role in regulating the neuroinflammatory response; in particular, haloperidol—which competitively blocks postsynaptic dopamine receptors in the mesolimbic dopaminergic system—has different effects on cell survival depending on the use of protective and non-protective ventilation. Sinomenine can blunt the CRYAB/STAT3 pathway by acting on DRD2 receptors, thus suppressing neuroinflammation
Paper: Ischaemic stroke-induced distal organ damage: pathophysiology and new therapeutic strategies. Chiara Robba, et al. Intensive Care Med Exp. 2020 Dec;8(Suppl 1):23. PMC7746424, F2
Pathway figure: Immunomodulation and cell apoptosis induced by the dopamine pathway
